Source: MetaCyc pathway diagram

Processes:
1. oxaloacetate + glu <=> 2-oxoglutarate + asp
   catalysed by: aspartate aminotransferase; aspartate aminotransferase (needs or is activated by PLP) (inhibited by succinate, adipate, maleate, glutarate); aspartate transaminase; aspartate aminotransferase (needs or is activated by PLP) (inhibited by sodium tetrahydridoborate); AspC; SerC; AspC (needs or is activated by PLP) (inhibited by 2-methylaspartate, (S)-4-amino-4,5-dihydro-2-thiophenecarboxylate, maleate); aspartate transaminase [mitochondrion]; aspartate aminotransferase 1; aspartate transaminase [multifunctional]
2. asp <=> ammonium + fumarate
   catalysed by: AspA (needs or is activated by 2-methylaspartate, D-aspartate, Mg2+, asp) (inhibited by propan-1-ol, 5,5'-dithio-bis-2-nitrobenzoate, 2-amino-3-phosphonopropanoate, citrate, O-phospho-D-serine, diethylpyrocarbonate, (R)-malate, p-hydroxymercuribenzoate, S-2,3-dicarboxyaziridine, diphosphate, EDTA)

Pathway name: L-glutamate degradation II

Identifier: GLUTDEG-PWY
